Acetylcysteine (part 8 of 9)
Mus musculus, Comparative Toxicogenomics Database, MeSH D000111

- Acetylcysteine inhibits the reaction [Paraquat results in increased negative regulation of cell population proliferation], in Lateral Ventricles, Cells, Cultured (PMID 31368586)
- Acetylcysteine inhibits the reaction [mancozeb results in increased negative regulation of flagellated sperm motility], in Epididymis (PMID 30037311)
- [Acetylcysteine results in decreased abundance of Reactive Oxygen Species] which affects negative regulation of glucose import, in Lung, Cell Line, Tumor (PMID 24221993)
- Acetylcysteine inhibits the reaction [cadmium sulfate results in increased negative regulation of glutathione peroxidase activity], in Pancreas, Islets of Langerhans, Cell Line, Tumor (PMID 39152192)
- Acetylcysteine inhibits the reaction [Oxygen deficiency results in increased negative regulation of glutathione peroxidase activity], in Testis, Epithelial Cells, Cell Line, Transformed (PMID 38295844)
- Acetylcysteine inhibits the reaction [Paraquat results in increased negative regulation of glutathione peroxidase activity], in Lateral Ventricles, Cells, Cultured (PMID 31368586)
- Acetylcysteine inhibits the reaction [hydroxyethyl methacrylate results in increased negative regulation of inflammatory response], in Keratinocytes (PMID 37778984)
- Acetylcysteine inhibits the reaction [Resveratrol results in increased negative regulation of mitochondrial membrane potential], in Brain, Neural Stem Cells, Cell Line, Tumor (PMID 37482209)
- Acetylcysteine results in increased negative regulation of NLRP3 inflammasome complex assembly, in Microglia, Cell Line, Transformed (PMID 26086368)
- Acetylcysteine inhibits the reaction [Hydrogen Peroxide results in increased negative regulation of phosphoprotein phosphatase activity], in Cerebral Cortex, Neurons, Cells, Cultured (PMID 19038359)
- Acetylcysteine inhibits the reaction [hydroxyethyl methacrylate results in increased negative regulation of reactive oxygen species biosynthetic process], in Keratinocytes (PMID 37778984)
- Acetylcysteine affects negative regulation of reactive oxygen species metabolic process, in Lung, Cell Line, Tumor (PMID 24221993)
- Acetylcysteine inhibits the reaction [cadmium sulfate results in increased negative regulation of superoxide dismutase activity], in Pancreas, Islets of Langerhans, Cell Line, Tumor (PMID 39152192)
- Acetylcysteine inhibits the reaction [mancozeb results in increased negative regulation of superoxide dismutase activity], in Testis (PMID 30037311)
- Acetylcysteine inhibits the reaction [Oxygen deficiency results in increased negative regulation of superoxide dismutase activity], in Testis, Epithelial Cells, Cell Line, Transformed (PMID 38295844)
- Acetylcysteine inhibits the reaction [3-Pyridinecarboxylic acid, 1,4-dihydro-2,6-dimethyl-5-nitro-4-(2-(trifluoromethyl)phenyl)-, Methyl ester results in increased neuron death], in CA1 Region, Hippocampal, Pyramidal Cells (PMID 37308051)
- Acetylcysteine inhibits the reaction [Hexachlorobenzene results in decreased neuron projection development], in GABAergic Neurons (PMID 24157519)
- [Acetylcysteine co-treated with Polymyxin B] inhibits the reaction [Particulate Matter results in increased neutrophil migration], in Lung (PMID 28555929)
- Acetylcysteine inhibits the reaction [Particulate Matter results in increased neutrophil migration], in Lung, Pulmonary Alveoli (PMID 28555929)
- MYD88 protein affects the reaction [Acetylcysteine inhibits the reaction [Particulate Matter results in increased neutrophil migration]], in Lung (PMID 28555929)
- Acetylcysteine inhibits the reaction [[lipopolysaccharide, E coli O55-B5 affects nitric oxide metabolic process] which results in increased secretion of Nitric Oxide], in Lung (PMID 37369159)
- Acetylcysteine inhibits the reaction [azoxystrobin inhibits the reaction [[Lipopolysaccharides affects nitric oxide transport] which results in increased secretion of Nitric Oxide]], in Peritoneum, Macrophages (PMID 33226166)
- Acetylcysteine inhibits the reaction [iprodione inhibits the reaction [[Lipopolysaccharides affects nitric oxide transport] which results in increased secretion of Nitric Oxide]], in Peritoneum, Macrophages (PMID 33226166)
- Acetylcysteine affects the reaction [NFE2L2 protein affects the reaction [[CSF1R protein co-treated with TNFSF11 protein] results in increased osteoclast differentiation]], in Bone Marrow, Macrophages, Cells, Cultured (PMID 30742845)
- Acetylcysteine affects the reaction [sodium arsenite affects the reaction [NFE2L2 protein affects the reaction [[CSF1R protein co-treated with TNFSF11 protein] results in increased osteoclast differentiation]]], in Bone Marrow, Macrophages, Cells, Cultured (PMID 30742845)
- Acetylcysteine inhibits the reaction [[CSF1R protein co-treated with TNFSF11 protein] results in increased osteoclast differentiation], in Bone Marrow, Macrophages, Cells, Cultured (PMID 30742845)
- Acetylcysteine inhibits the reaction [sodium arsenite promotes the reaction [[CSF1R protein co-treated with TNFSF11 protein] results in increased osteoclast differentiation]], in Bone Marrow, Macrophages, Cells, Cultured (PMID 30742845)
- Acetylcysteine inhibits the reaction [[Iron-Dextran Complex results in increased abundance of Iron] which results in increased osteoclast proliferation], in Femur, Cancellous Bone (PMID 38971422)
- Acetylcysteine inhibits the reaction [Cisplatin results in decreased ovarian follicle development], in Ovarian Follicle (PMID 33031932)
- Acetylcysteine inhibits the reaction [[Cadmium Chloride results in increased abundance of Cadmium] which results in increased PERK-mediated unfolded protein response], in Embryo, Mammalian, Placenta (PMID 29373603)
- Acetylcysteine inhibits the reaction [enniatins results in increased positive regulation of apoptotic DNA fragmentation], in Blastocyst (PMID 30259633)
- Acetylcysteine inhibits the reaction [1,3-dichloro-2-propanol results in increased positive regulation of apoptotic process], in Microglia, Cell Line, Transformed (PMID 29248572)
- Acetylcysteine inhibits the reaction [Arecoline results in increased positive regulation of apoptotic process], in Brain, Hippocampus, Neurons, Cell Line (PMID 38450909)
- Acetylcysteine inhibits the reaction [Biological Products results in increased positive regulation of apoptotic process], in Liver, Hepatocytes, Cell Line (PMID 29458170)
- Acetylcysteine inhibits the reaction [bisphenol A results in increased positive regulation of apoptotic process], in Leydig Cells, Cell Line (PMID 36315628)
- Acetylcysteine inhibits the reaction [Cadmium Chloride results in increased positive regulation of apoptotic process], in Spermatocytes, Cell Line (PMID 31676320)
- Acetylcysteine inhibits the reaction [Cannabinoids affects positive regulation of apoptotic process], in Embryo, Mammalian, Tumor Cells, Cultured (PMID 23552853)
- Acetylcysteine inhibits the reaction [Cyclosporine results in increased positive regulation of apoptotic process], in Kidney Cortex (PMID 23765110)
- Acetylcysteine inhibits the reaction [dibromoacetonitrile results in increased positive regulation of apoptotic process], in Hippocampus, Neurons, Cell Line (PMID 38065397)
- Acetylcysteine inhibits the reaction [maduramicin results in increased positive regulation of apoptotic process], in Myoblasts, Skeletal, Cell Line (PMID 31229567)
- Acetylcysteine inhibits the reaction [mancozeb results in increased positive regulation of apoptotic process], in Seminiferous Tubules (PMID 30037311)
- Acetylcysteine inhibits the reaction [Oxygen deficiency results in increased positive regulation of apoptotic process], in Testis, Epithelial Cells, Cell Line, Transformed (PMID 38295844)
- Acetylcysteine inhibits the reaction [Paraquat results in increased positive regulation of apoptotic process], in Lateral Ventricles, Cells, Cultured (PMID 31368586)
- Acetylcysteine inhibits the reaction [Resveratrol results in increased positive regulation of apoptotic process], in Brain, Neural Stem Cells, Cell Line, Tumor (PMID 37482209)
- Acetylcysteine inhibits the reaction [Silver Compounds results in increased positive regulation of apoptotic process], in Blastocyst (PMID 29964317)
- Acetylcysteine inhibits the reaction [Cisplatin results in increased positive regulation of autophagosome assembly], in Organ of Corti, Cell Line (PMID 29454061)
- Acetylcysteine inhibits the reaction [Cisplatin results in increased positive regulation of autophagosome assembly], in Hair Cells, Auditory (PMID 29454061)
- Acetylcysteine inhibits the reaction [Isoflurane results in increased positive regulation of autophagy], in Hippocampus (PMID 34553399)
- Acetylcysteine inhibits the reaction [Paraquat results in increased positive regulation of autophagy], in Lateral Ventricles, Cells, Cultured (PMID 31368586)
- Acetylcysteine inhibits the reaction [Resveratrol results in increased positive regulation of autophagy], in Brain, Neural Stem Cells, Cell Line, Tumor (PMID 37482209)
- Acetylcysteine inhibits the reaction [tricalcium phosphate results in increased positive regulation of autophagy], in Bone and Bones, Osteocytes, Cell Line (PMID 37678662)
- Acetylcysteine inhibits the reaction [Cisplatin results in increased positive regulation of cell death], in Organ of Corti, Cell Line (PMID 29454061)
- Acetylcysteine inhibits the reaction [Cisplatin results in increased positive regulation of cell death], in Hair Cells, Auditory (PMID 29454061)
- Acetylcysteine inhibits the reaction [Hydrogen Peroxide results in increased positive regulation of cell death], in Cerebral Cortex, Neurons, Cells, Cultured (PMID 19038359)
- Acetylcysteine inhibits the reaction [Mercuric Chloride results in increased positive regulation of cell death], in T-Lymphocytes, Cell Line (PMID 22910795)
- Acetylcysteine inhibits the reaction [raspberry ketone results in increased positive regulation of cell death], in Melanocytes, Cell Line, Tumor (PMID 26867644)
- Acetylcysteine inhibits the reaction [rhododendrol results in increased positive regulation of cell death], in Melanocytes, Cell Line, Tumor (PMID 26867644)
- Acetylcysteine inhibits the reaction [[sodium arsenite co-treated with IFNG protein] affects positive regulation of cell death], in Microvessels, Endothelial Cells, Cell Line (PMID 7743356)
- Acetylcysteine inhibits the reaction [[sodium arsenite co-treated with TNF protein] affects positive regulation of cell death], in Microvessels, Endothelial Cells, Cell Line (PMID 7743356)
- Acetylcysteine inhibits the reaction [cobaltous chloride results in increased positive regulation of cell population proliferation], in Microglia, Cell Line (PMID 23384249)
- Acetylcysteine inhibits the reaction [Isoflurane results in decreased positive regulation of cell population proliferation], in Hippocampus (PMID 34553399)
- Acetylcysteine inhibits the reaction [bisphenol A results in increased positive regulation of cellular response to oxidative stress], in Leydig Cells, Cell Line (PMID 36315628)
- Acetylcysteine inhibits the reaction [bisphenol A results in increased positive regulation of cellular response to oxidative stress], in Liver, Hepatocytes (PMID 39260547)
- Acetylcysteine inhibits the reaction [Acrylamide results in increased positive regulation of cellular senescence], in Macrophages, Cell Line, Tumor (PMID 25531190)
- Acetylcysteine inhibits the reaction [methylmercuric chloride results in increased positive regulation of cysteine-type endopeptidase activity involved in execution phase of apoptosis], in Neural Stem Cells, Cell Line, Tumor (PMID 31330229)
- Acetylcysteine inhibits the reaction [Methylnitronitrosoguanidine results in increased positive regulation of cytolysis], in Thymocytes, Cells, Cultured (PMID 17428624)
- Acetylcysteine inhibits the reaction [Dinitrochlorobenzene results in increased positive regulation of dendritic cell apoptotic process], in Bone Marrow Cells, Dendritic Cells, Cells, Cultured (PMID 28219650)
- Acetylcysteine promotes the reaction [NFE2L2 protein inhibits the reaction [Dinitrochlorobenzene results in increased positive regulation of dendritic cell apoptotic process]], in Bone Marrow Cells, Dendritic Cells, Cells, Cultured (PMID 28219650)
- Acetylcysteine inhibits the reaction [Hydrogen Peroxide results in increased positive regulation of epithelial to mesenchymal transition], in Hepatocytes, Cell Line (PMID 32659284)
- Acetylcysteine inhibits the reaction [SHC1 protein results in increased positive regulation of epithelial to mesenchymal transition], in Hepatocytes, Cell Line (PMID 32659284)
- Acetylcysteine inhibits the reaction [Acrylamide results in increased positive regulation of ERK1 and ERK2 cascade], in Macrophages, Cell Line, Tumor (PMID 25531190)
- Acetylcysteine inhibits the reaction [Buthionine Sulfoximine results in decreased positive regulation of glutathione biosynthetic process], in Macrophages, Peritoneal (PMID 26187465)
- Acetylcysteine inhibits the reaction [[Buthionine Sulfoximine results in decreased positive regulation of glutathione biosynthetic process] which results in decreased abundance of Glutathione], in Macrophages, Peritoneal (PMID 26187465)
- Acetylcysteine inhibits the reaction [Atrazine results in increased positive regulation of hydrogen peroxide biosynthetic process], in Kidney, Epithelial Cells, Cell Line, Transformed (PMID 38301994)
- Acetylcysteine inhibits the reaction [1,3-dichloro-2-propanol results in increased positive regulation of I-kappaB phosphorylation], in Microglia, Cell Line, Transformed (PMID 29248572)
- Acetylcysteine inhibits the reaction [1,3-dichloro-2-propanol results in increased positive regulation of inflammatory response], in Microglia, Cell Line, Transformed (PMID 29248572)
- [Acetylcysteine results in decreased abundance of Reactive Oxygen Species] inhibits the reaction [Lipopolysaccharides promotes the reaction [Polystyrenes results in increased positive regulation of inflammatory response]], in RAW 264.7 Cells (PMID 35833596)
- [Acetylcysteine results in decreased abundance of Reactive Oxygen Species] inhibits the reaction [Polystyrenes promotes the reaction [Lipopolysaccharides results in increased positive regulation of inflammatory response]], in RAW 264.7 Cells (PMID 35833596)
- Acetylcysteine inhibits the reaction [[[bisphenol A co-treated with Dietary Fats co-treated with Cholesterol co-treated with Cholic Acid] affects positive regulation of insulin secretion] which results in increased abundance of Insulin], in Serum (PMID 35622622)
- Acetylcysteine inhibits the reaction [tributyltin results in increased positive regulation of insulin secretion involved in cellular response to glucose stimulus], in Islets of Langerhans (PMID 28180948)
- Acetylcysteine inhibits the reaction [3-phenoxybenzoic acid results in increased positive regulation of intrinsic apoptotic signaling pathway], in RAW 264.7 Cells (PMID 29040392)
- Acetylcysteine inhibits the reaction [cypermethrin results in increased positive regulation of intrinsic apoptotic signaling pathway], in RAW 264.7 Cells (PMID 29040392)
- Acetylcysteine inhibits the reaction [Acrylamide results in increased positive regulation of JNK cascade], in Macrophages, Cell Line, Tumor (PMID 25531190)
- Acetylcysteine inhibits the reaction [Copper Sulfate results in increased positive regulation of lipid catabolic process], in Dopaminergic Neurons, Cell Line (PMID 37353053)
- Acetylcysteine inhibits the reaction [Oxygen deficiency results in increased positive regulation of lipid catabolic process], in Testis, Epithelial Cells, Cell Line, Transformed (PMID 38295844)
- Acetylcysteine inhibits the reaction [sodium arsenite results in increased positive regulation of lipid catabolic process], in Brain, Hippocampus, Prefrontal Cortex (PMID 37295304)
- Acetylcysteine inhibits the reaction [Estradiol results in increased positive regulation of mitochondrial membrane potential], in Spermatogonia, Spermatocytes, Spermatids, Cells, Cultured (PMID 15545282)
- Acetylcysteine inhibits the reaction [Rotenone results in decreased positive regulation of mitochondrial membrane potential], in Microglia, Cell Line, Transformed (PMID 26086368)
- Acetylcysteine inhibits the reaction [mono-(2-ethylhexyl)phthalate results in increased positive regulation of mitophagy], in Testis, Germ Cells, Spermatogonia, Spermatocytes, Cell Line (PMID 37692514)
- Acetylcysteine inhibits the reaction [Resveratrol results in increased positive regulation of mitotic cell cycle DNA replication], in Brain, Neural Stem Cells, Cell Line, Tumor (PMID 37482209)
- Acetylcysteine inhibits the reaction [Methylnitronitrosoguanidine results in increased positive regulation of NAD+ ADP-ribosyltransferase activity], in Thymocytes, Cells, Cultured (PMID 17428624)
- [Acetylcysteine results in decreased abundance of Reactive Oxygen Species] inhibits the reaction [Lipopolysaccharides promotes the reaction [Polystyrenes results in increased positive regulation of necroptotic process]], in RAW 264.7 Cells (PMID 35833596)
- [Acetylcysteine results in decreased abundance of Reactive Oxygen Species] inhibits the reaction [Polystyrenes promotes the reaction [Lipopolysaccharides results in increased positive regulation of necroptotic process]], in RAW 264.7 Cells (PMID 35833596)
- Acetylcysteine inhibits the reaction [Acetaminophen results in increased positive regulation of necrotic cell death], in Liver (PMID 38042273)
- Acetylcysteine inhibits the reaction [Cannabinoids affects positive regulation of necrotic cell death], in Embryo, Mammalian, Tumor Cells, Cultured (PMID 23552853)
- Acetylcysteine inhibits the reaction [methylmercuric chloride results in increased positive regulation of neuron apoptotic process], in Neural Stem Cells, Cell Line, Tumor (PMID 31330229)
- Acetylcysteine inhibits the reaction [Oxidopamine results in increased positive regulation of neuron apoptotic process], in Mesencephalon, Dopaminergic Neurons, Cell Line (PMID 10397638)
- Acetylcysteine inhibits the reaction [[1,3-dichloro-2-propanol results in increased positive regulation of protein import into nucleus] which results in increased positive regulation of NF-kappaB transcription factor activity], in Microglia, Cell Line, Transformed (PMID 29248572)
- Acetylcysteine inhibits the reaction [Glucose results in increased positive regulation of NLRP3 inflammasome complex assembly], in Blood Vessels, Endothelial Cells, Cell Line, Tumor (PMID 27783111)
- [Acetylcysteine results in decreased abundance of Reactive Oxygen Species] inhibits the reaction [ginsenoside Rg1 results in increased positive regulation of oxidative stress-induced intrinsic apoptotic signaling pathway], in Blastocyst (PMID 28371286)
- Acetylcysteine inhibits the reaction [Acrylamide results in increased positive regulation of p38MAPK cascade], in Macrophages, Cell Line, Tumor (PMID 25531190)
- Acetylcysteine inhibits the reaction [Hydrogen Peroxide results in increased positive regulation of p38MAPK cascade], in Cerebral Cortex, Neurons, Cells, Cultured (PMID 19038359)
- Acetylcysteine inhibits the reaction [Uranyl Nitrate results in increased positive regulation of p38MAPK cascade], in Osteoblasts, Cell Line (PMID 26529667)
- [Acetylcysteine results in decreased abundance of Reactive Oxygen Species] inhibits the reaction [Lipopolysaccharides promotes the reaction [Polystyrenes results in increased positive regulation of p38MAPK cascade]], in RAW 264.7 Cells (PMID 35833596)
- [Acetylcysteine results in decreased abundance of Reactive Oxygen Species] inhibits the reaction [Polystyrenes promotes the reaction [Lipopolysaccharides results in increased positive regulation of p38MAPK cascade]], in RAW 264.7 Cells (PMID 35833596)
- Acetylcysteine inhibits the reaction [1,3-dichloro-2-propanol results in increased positive regulation of protein import into nucleus], in Microglia, Cell Line, Transformed (PMID 29248572)
- Acetylcysteine inhibits the reaction [Cyclosporine results in increased positive regulation of protein kinase B signaling], in Kidney Cortex (PMID 23765110)
- Acetylcysteine inhibits the reaction [Resveratrol results in increased positive regulation of protein serine/threonine kinase activity], in Intestinal Mucosa, Cell Line, Tumor (PMID 26223300)
- Acetylcysteine inhibits the reaction [Atrazine results in increased positive regulation of pyroptosis], in Kidney, Epithelial Cells, Cell Line, Transformed (PMID 38301994)
- Acetylcysteine inhibits the reaction [mono-(2-ethylhexyl)phthalate results in increased positive regulation of pyroptosis], in Testis, Germ Cells, Spermatogonia, Spermatocytes, Cell Line (PMID 37692514)
- Acetylcysteine inhibits the reaction [alternariol results in increased positive regulation of reactive oxygen species biosynthetic process], in RAW 264.7 Cells (PMID 26341179)
- Acetylcysteine inhibits the reaction [Aluminum Chloride results in increased positive regulation of reactive oxygen species biosynthetic process], in Liver (PMID 36354081)
- Acetylcysteine inhibits the reaction [Arecoline results in increased positive regulation of reactive oxygen species biosynthetic process], in Brain, Hippocampus, Neurons, Cell Line (PMID 38450909)
- Acetylcysteine inhibits the reaction [Biological Products results in increased positive regulation of reactive oxygen species biosynthetic process], in Liver, Hepatocytes, Cell Line (PMID 29458170)
- Acetylcysteine inhibits the reaction [bisphenol A results in increased positive regulation of reactive oxygen species biosynthetic process], in Liver, Hepatocytes (PMID 39260547)
- Acetylcysteine inhibits the reaction [Cadmium Chloride results in increased positive regulation of reactive oxygen species biosynthetic process], in Spermatocytes, Cell Line, Mitochondria (PMID 31676320)
- Acetylcysteine inhibits the reaction [cadmium sulfate results in increased positive regulation of reactive oxygen species biosynthetic process], in Pancreas, Islets of Langerhans, Cell Line, Tumor (PMID 39152192)
- Acetylcysteine inhibits the reaction [Copper Sulfate results in increased positive regulation of reactive oxygen species biosynthetic process], in Dopaminergic Neurons, Cell Line (PMID 37353053)
- Acetylcysteine inhibits the reaction [dibromoacetonitrile results in increased positive regulation of reactive oxygen species biosynthetic process], in Hippocampus, Neurons, Cell Line (PMID 38065397)
- Acetylcysteine inhibits the reaction [diepoxybutane results in increased positive regulation of reactive oxygen species biosynthetic process], in Spermatocytes, Cell Line (PMID 25633853)
- Acetylcysteine inhibits the reaction [Doxorubicin results in increased positive regulation of reactive oxygen species biosynthetic process], in Blood Vessels (PMID 31158416)
- Acetylcysteine inhibits the reaction [enniatins results in increased positive regulation of reactive oxygen species biosynthetic process], in Blastocyst (PMID 30259633)
- Acetylcysteine inhibits the reaction [enniatins results in increased positive regulation of reactive oxygen species biosynthetic process], in Fetus, Liver (PMID 30259633)
- Acetylcysteine inhibits the reaction [[HTT gene mutant form results in increased susceptibility to Cadmium Chloride] which results in increased positive regulation of reactive oxygen species biosynthetic process], in Corpus Striatum, Neurons, Cell Line (PMID 30399392)
- Acetylcysteine inhibits the reaction [Hydrogen Peroxide results in increased positive regulation of reactive oxygen species biosynthetic process], in Cerebral Cortex, Neurons, Cells, Cultured (PMID 19038359)
- Acetylcysteine inhibits the reaction [Indican results in increased positive regulation of reactive oxygen species biosynthetic process], in Myoblasts, Cell Line (PMID 29380555)
- Acetylcysteine inhibits the reaction [Isoflurane results in increased positive regulation of reactive oxygen species biosynthetic process], in Hippocampus (PMID 34553399)
- Acetylcysteine inhibits the reaction [Lipopolysaccharides results in increased positive regulation of reactive oxygen species biosynthetic process], in Macrophages, Peritoneal (PMID 36343683)
- Acetylcysteine inhibits the reaction [[Lipopolysaccharides results in increased positive regulation of reactive oxygen species biosynthetic process] which results in increased abundance of Reactive Oxygen Species], in RAW 264.7 Cells (PMID 34029560)
- Acetylcysteine inhibits the reaction [maduramicin results in increased positive regulation of reactive oxygen species biosynthetic process], in Myoblasts, Skeletal, Cell Line (PMID 31229567)
- Acetylcysteine inhibits the reaction [methylmercuric chloride results in increased positive regulation of reactive oxygen species biosynthetic process], in Neural Stem Cells, Cell Line, Tumor (PMID 31330229)
- Acetylcysteine inhibits the reaction [mono-(2-ethylhexyl)phthalate results in increased positive regulation of reactive oxygen species biosynthetic process], in Testis, Germ Cells, Spermatogonia, Spermatocytes, Cell Line (PMID 37692514)
- Acetylcysteine inhibits the reaction [Oxygen deficiency results in increased positive regulation of reactive oxygen species biosynthetic process], in Testis, Epithelial Cells, Cell Line, Transformed (PMID 38295844)
- Acetylcysteine inhibits the reaction [quinone results in increased positive regulation of reactive oxygen species biosynthetic process], in Yolk Sac, Hematopoietic Stem Cells (PMID 25437431)
- Acetylcysteine inhibits the reaction [raspberry ketone results in increased positive regulation of reactive oxygen species biosynthetic process], in Melanocytes, Cell Line, Tumor (PMID 26867644)
- Acetylcysteine inhibits the reaction [Resveratrol results in increased positive regulation of reactive oxygen species biosynthetic process], in Brain, Neural Stem Cells, Cell Line, Tumor (PMID 37482209)
- Acetylcysteine inhibits the reaction [rhododendrol results in increased positive regulation of reactive oxygen species biosynthetic process], in Melanocytes, Cell Line, Tumor (PMID 26867644)
- Acetylcysteine inhibits the reaction [Rotenone results in increased positive regulation of reactive oxygen species biosynthetic process], in Microglia, Cell Line, Transformed (PMID 26086368)
- Acetylcysteine inhibits the reaction [Uranyl Nitrate results in increased positive regulation of reactive oxygen species biosynthetic process], in Osteoblasts, Cell Line (PMID 26529667)
- Acetylcysteine results in increased positive regulation of reactive oxygen species metabolic process, in Spermatocytes, Cell Line (PMID 25633853)
- Acetylcysteine results in increased positive regulation of reactive oxygen species metabolic process, in Microglia, Cell Line, Transformed (PMID 33961949)
- [Acetylcysteine results in increased positive regulation of reactive oxygen species metabolic process] which results in decreased abundance of Reactive Oxygen Species, in Spermatocytes, Cell Line (PMID 25633853)
- [Acetylcysteine results in increased positive regulation of reactive oxygen species metabolic process] which results in decreased abundance of Reactive Oxygen Species, in Microglia, Cell Line, Transformed (PMID 33961949)
- Acetylcysteine inhibits the reaction [methylmercuric chloride results in increased positive regulation of response to endoplasmic reticulum stress], in Neural Stem Cells, Cell Line, Tumor (PMID 31330229)
- Acetylcysteine inhibits the reaction [bisphenol A results in increased positive regulation of superoxide anion generation], in Liver, Hepatocytes (PMID 39260547)
- Acetylcysteine inhibits the reaction [Glucose results in increased positive regulation of superoxide anion generation], in Blood Vessels, Endothelial Cells, Cell Line, Tumor (PMID 27783111)
- Acetylcysteine promotes the reaction [XRCC1 protein results in increased positive regulation of superoxide dismutase activity], in Spermatogonia, Stem Cells, Cells, Cultured (PMID 30998386)
